# chemokine-like protein TAFA1
KEGG ortholog K25541
Symbol: TAFA1, FAM19A1

Genes in model organisms
* Homo sapiens (human): TAFA1
